GINsim logical model, repository ozlembahar/devo-logic: markers


Species
- Hh: levels 0-1; fixed
- Patched: symbol Ptc; levels 0-1. ﻿Hidalgo, A. and Ingham, P. (1990). Cell patterning in the Drosophila segment: spatial regulation of the segment polarity gene patched. Development 110, 291-301   In the embryo, the distribution of Hh is regulated by the receptor Patched (Ptc).  In the absence of Hh binding, Ptc suppresses the function of Smoothened (Smo) (Taipale et al., 2002).  ﻿Although Ptc represses gsb expression in row 4 cells, this regulatory interaction is absent in row 5 cells and both genes are expressed.  ﻿Although Ptc represses gsbexpression in row 4 cells, this regulatory interaction is absent in row 5 cells and b
- Smo: levels 0-1
- Pka: levels 0-1
- Ci: symbol Ci_act; levels 0-1. Cubitus interruptus (Ci) is the downstream transcription factor of Hh signalling (Hosono et al., 2003).  Ci exists in an activatory and an inhbitory forms.  Th node Ci here represents the activatory form. Hh signalling prmotes promotes the development of VM and FB via Ci (Azpiazu et al., 1996 ; Reichmann et al.,1998).
- Ci: symbol Ci_rep; levels 0-1. Cubitus interruptus (Ci) is the downstream transcription factor of Hh signalling (Hosono et al., 2003).  Ci exists in an activatory and an inhbitory forms.  Th node Ci here represents the activatory form. Hh signalling prmotes promotes the development of VM and FB via Ci (Azpiazu et al., 1996 ; Reichmann et al.,1998).
- Wg: levels 0-1; fixed
- Fz: levels 0-1
- Arm: levels 0-1
- Pan: levels 0-1
- Epidermal growth factor receptor: symbol Egfr; levels 0-1; fixed. DER (Drosophila Epidermal growth factor Receptor homolog), has been shown to fulfill multiple roles during  development. In the embryo, it plays a role in the establishment of ventral ectodermal fates and differentiation of the midline glial cells (Raz and Shilo, 1991, 1992), Malpighian tubule development (Baumann and Skaer, 1993), germ-band retraction, and head development (Schejter and Shilo, 1989; Clifford and Schiipbach 1990).  During imaginal disc development, DER was shown to be essential for the proliferation of disc cells (Clifford and  Schfpbach, 1990), vein and bristle formation in t
- Rolled or MAPK, dpERK: symbol Rl; levels 0-1. Rolled (RL) is essential to the proper functioning of the RAS signalling pathway. After phosphorylation by  DSOR1 and translocation in the nucleus, RL phosphorylates PNT, enabling it to activate pathway target genes.   Cells with a loss of function in rolled, as expected, produce the same cell-death phenotype as seen in an EGF loss of function [43]
- Pointed: symbol Pnt; levels 0-1
- pGro: levels 0-1
- Gro: levels 0-1
- wg: levels 0-1. ﻿Li, X,, and Nol], M. (2993). Role of the goosebezry gene in Drosw~hila ernbryos: Maintenance of wiug/es's expression by a wingles.~-gooseb¢r±y autoregulatory loop. EMBO [ 12, 4499-- 4509.
- en: levels 0-1
- hh: levels 0-1. Hh plays role in delimination of row 6 NBs.()
- gsb: levels 0-1. ﻿Although Ptc represses gsbexpression in row 4 cells, this regulatory interaction is absent in row 5 cells and both genes are expressed (Bhat,1999)  ﻿hat NB 7-3 formation, as opposed to formation of NB 6-4, requires the absence of Gsb, which is inhibited by Nkd function.  ﻿Embryos lacking gooseberry func- tion have a transformation of row 5 into row 3 neuroec- toderm and neuroblast identity, whereas misexpression of gooseberry results in the converse row 3 to row 5 transformation (Zhang et al. 1994; Skeath et al. 1995).  ﻿wg is known to depend on prd in the odd-numhered stripes, whereas it dep
- vnd: levels 0-1. ﻿﻿vnd begins to exert its influence on Nb specification as early as the proneural cluster ﻿stage as, in addition to activation of AS-C (Skeath et al. 1994), it also controls activation of two other genes, hkb and svp, in the proneural clusters. In   We find that in vnd embryos, intermediate column markers are ectopically expressed in the ventral column. Ind is detected in both ventral and intermediate column neuroectoderm (Fig. 3B; Table 1) and neuroblasts (Fig. 3E; Table 1), although because some ventral neuroblasts do not form in vnd embryos, the intermediate column neu- roblasts often shift
- ind: levels 0-1
- msh: levels 0-1. ﻿where the msh domain is patterned due to repression of dpp  Transient: The initial msh expression in the dorsal neuroectoderm was transient and largely disappeared by late stage 9  ﻿Strong repression of ind in dorsal neuro- ectodermal cells near the epidermal source of Dpp relieves Ind-dependent repression ofmsh in adorsal-most stripe ofneuroectodermal cells. Con- sistent with these genetic findings, biochemical studies have identified SEs mediating BMP re- pression in cis-regulatory modules (CRMs) of the msh versus ind genes. Mad/Med/Shn complexes bind with higher affinity to an SE site in t
- svp: levels 0-1. ﻿vnd controls activation of two other genes, hkb and svp, in the proneural clusters doi:10.1101/gad.12.22.3613Genes & Dev. 1998. 12: 3613-3624Cold Spring Harbor Laboratory Press ﻿normal svp expression is lack- ing in the mutant in the ventral proneural cluster c5-2 (A,B), also lacking is a svp- expressing Nb 5-2 (C,D); at stage 10, all the svp-expressing ventral Nbs 4-1, 5-2, and 7-1 are missing (E,F).
- ac: levels 0-1. ﻿﻿﻿Achaete (Ac) is repressed in the neurecto- derm and neuroblasts by Ind. We find that the ac protein is first expressed in a segmentally repeating pattern of clusters of 5-7 ectodermal cells arranged in columns along the ventral neuroectoderm. Even though 5-7 cells initially express ac protein only one, the NB, retains ac protein expression, while the other cells rapidly lose ac protein expression.    Genetic interaction and molecular experiments indicate that Dichaete and Ind phys- ically interact and bind to the ac enhancer to repress ac ex- pression in the intermediate column (Zhao and Sk
- hkb: levels 0-1. vnd controls activation of two other genes, hkb and svp, in the proneural clusters  ﻿The hkb gene is expressed in eight NBs from rows 1, 2, 4, 5, and 7, and earlier in the corresponding neuroectodermal cells (McDonald and Doe 1997); Hkb, a TF, is required for a variety ofdifferentiated neuronal properties, including axon guidance and neurotransmitter synthesis.   ﻿Both Wg and Hh activate hkb expression in the neuroectoderm and NBs, and multiple re- pressors act to restrict its expression. En is expressed in neuro- ectodermal rows 6/7 and partially represses hkb expression in those rows; Gsb is
- NB5_6: levels 0-1
- NB5_3: levels 0-1. ﻿Loss of ind function results in loss of intermediate-column neuroblasts and intermediate-column-derived neurons
- NB5_2: levels 0-1
- NB7_4: levels 0-1. Beginning at stage 10, msh expression was re-initiated in many dorsal S3-S5 NBs and their putative neuroectodermal proneural clusters
- NB7_1: levels 0-1. ﻿Targeted ectopic expression of Vnd promotes ventral-like fates in intermediate and dorsal Nbs and in their progeny

Logical rules
- Patched: level 1 if not Hh; otherwise 0
   inputs: Hh (inhibits)
   PMID 12192414
- Smo: level 1 if not Ptc; otherwise 0
   inputs: Patched (inhibits)
- Pka: level 1 if not Smo; otherwise 0
   inputs: Smo (inhibits)
- Ci (Ci_act): level 1 if Smo and not en; otherwise 0
   inputs: en (inhibits), Smo (activates)
   PMID 8985186, PMID 9435291
- Ci (Ci_rep): level 1 if Pka and not en; otherwise 0
   inputs: Pka (activates), en (inhibits)
   PMID 8985186, PMID 9435291
- Fz: level 1 if Wg; otherwise 0
   inputs: Wg (activates)
- Arm: level 1 if Fz; otherwise 0
   inputs: Fz (activates)
- Pan: level 1 if Arm; otherwise 0
   inputs: Arm (activates)
- Rolled or MAPK, dpERK: level 1 if Egfr; otherwise 0
   inputs: Epidermal growth factor receptor (activates)
   PMID 16600911
- Pointed: level 1 if Rl; otherwise 0
   inputs: Rolled or MAPK, dpERK (activates)
- pGro: level 1 if Rl or pGro; otherwise 0
   inputs: Rolled or MAPK, dpERK (activates), pGro (activates)
- Gro: level 1 if not pGro; otherwise 0
   inputs: pGro (inhibits)
- wg: level 1 if (Ci_act and not Ci_rep) or (Ci_act and not Ci_rep and gsb); otherwise 0
   inputs: Ci (Ci_act) (activates), gsb (activates), Ci (Ci_rep) (inhibits)
- en: level 1 if Pan; otherwise 0
   inputs: Pan (activates)
- hh: level 1 if en and not Ci_rep; otherwise 0
   inputs: en (activates), Ci (Ci_rep) (inhibits)
- gsb: level 1 if wg or not Ptc; otherwise 0
   inputs: Patched (inhibits), wg (activates)
- vnd: level 1 if Pnt and not ind; otherwise 0
   inputs: ind (inhibits), Pointed (activates)
- ind: level 1 if not vnd and not Gro; otherwise 0
   inputs: Gro (inhibits), vnd (inhibits)
- msh: level 1 if not vnd and not ind; otherwise 0
   inputs: ind (inhibits), vnd (inhibits)
- svp: level 1 if vnd; otherwise 0
   inputs: vnd (activates)
- ac: level 1 if not ind and vnd; otherwise 0
   inputs: ind (inhibits), vnd (activates)
- hkb: level 1 if not gsb and not en and vnd; otherwise 0
   inputs: en (inhibits), vnd (activates), gsb (inhibits)
- NB5_6: level 1 if wg and gsb; otherwise 0
   inputs: wg (activates), gsb (activates)
- NB5_3: level 1 if wg and ind and gsb; otherwise 0
   inputs: ind (activates), wg (activates), gsb (activates)
- NB5_2: level 1 if wg and vnd and gsb and svp; otherwise 0
   inputs: vnd (activates), wg (activates), gsb (activates), svp (activates)
- NB7_4: level 1 if en and ac; otherwise 0
   inputs: en (activates), ac (activates)
- NB7_1: level 1 if en and vnd and gsb and ac; otherwise 0
   inputs: en (activates), vnd (activates), ac (activates), gsb (activates)